Pathway: L-leucine biosynthesis
Organism: Zymomonas mobilis subsp. mobilis (strain ATCC 31821 / ZM4 / CP4)

Class: Amino-acid biosynthesis

Sub-pathway: L-leucine from 3-methyl-2-oxobutanoate
Step 2 of 4: 3-isopropylmalate dehydratase large subunit, gene leuC (ZMO0105), UniProt Q5NRC5, EC 4.2.1.33
  (2R,3S)-3-isopropylmalate = (2S)-2-isopropylmalate [RHEA:32287]
  Cofactors: [4Fe-4S] cluster
  Evidence for the pathway: by sequence model
Step 2 of 4: 3-isopropylmalate dehydratase small subunit, gene leuD (ZMO0106), UniProt Q5NRC4, EC 4.2.1.33
  (2R,3S)-3-isopropylmalate = (2S)-2-isopropylmalate [RHEA:32287]
  Evidence for the pathway: by sequence model
Step 3 of 4: 3-isopropylmalate dehydrogenase, gene leuB (ZMO0677), UniProt Q5NPQ9, EC 1.1.1.85
  (2R,3S)-3-isopropylmalate + NAD(+) = 4-methyl-2-oxopentanoate + CO2 + NADH [RHEA:32271]
  Cofactors: Mg(2+), Mn(2+)
  Location: Cytoplasm
  Evidence for the pathway: by sequence model
